MNXR174324: chitosan N-acetylglucosaminohydrolase

Reaction: Chitosan (MNXM499367) = 2 Chitosan-fragments (MNXM731244)
Not balanced or not checked.
EC numbers: 3.2.1.132 (chitosanase)

The same reaction in each source database:
- ModelSEED rxn17912 (chitosan N-acetylglucosaminohydrolase; 3.2.1.132-RXN.c; chitosanase): Chitosan = 2 Chitosan-fragments
